Organism: Wigglesworthia glossinidia brevipalpis

Member: Apolipoprotein N-acyltransferase, gene lnt (WIGBR4460), UniProt Q8D2A8, EC 2.3.1.269
  N-terminal S-1,2-diacyl-sn-glyceryl-L-cysteinyl-[lipoprotein] + a glycerophospholipid = N-acyl-S-1,2-diacyl-sn-glyceryl-L-cysteinyl-[lipoprotein] + a 2-acyl-sn-glycero-3-phospholipid + H(+) [RHEA:48228]
  Location: Cell membrane; Multi-pass membrane protein
  Evidence for the pathway: by sequence model

Pathway: lipoprotein biosynthesis (N-acyl transfer) (protein modification) in Wigglesworthia glossinidia brevipalpis.
